1'H-5alpha-Androst-2-eno[3,2-b]indol-17beta-ol
KEGG compound C15128

Properties
Formula: C25H33NO
Exact mass: 363.2562
Mol weight: 363.5356

Cross-references
PubChem: 17396125
ChEBI: 79646
NIKKAJI: J2.793.061A
